Fluoropyrimidine activity
Homo sapiens pathway, WikiPathways WP1601
Classified as: hepatocyte; drug pathway; cancer; cancer pathway

The main mechanism of 5-FU activation is conversion to fluorodeoxyuridine monophosphate (FdUMP), which inhibits the enzyme thymidylate synthase (TYMS). TYMS is an important part of the folate-homocysteine cycle and purine and pyrimidine synthesis. The conversion of 5-FU to FdUMP can occur via thymidylate phosphorylase (TYMP) to fluorodeoxyuridine (FUDR) and then by the action of thymidine kinase to FdUMP; or indirectly via fluorouridine monophosphate (FUMP) or fluroridine (FUR) to fluorouridine diphosphate (FUDP) and then ribonucleotide reductase action to FdUDP and FdUMP. FUDP and FdUDP can also be converted to FUTP and FdUTP and incorporated into RNA and DNA respectively which also contributes to the pharmacodynamic actions of fluoropyrimidines.

Sources: PharmGKB:Fluoropyrimidine Pharmacokinetics, PharmGKB:Fluoropyrimidine Pharmacodynamics, Wikipedia:Fluorouracil.

Proteins on this pathway have targeted assays available via the CPTAC Assay Portal.

How the pathway is wired (the order is not curated; it follows the arrows of the diagram):
1. Capecitabine => 5-dFCR (catalysed by (CES1, CES2))
2. 5-dFCR => 5-dFUR (catalysed by CDA)
3. 5-dFUR => 5-FU (catalysed by (UPP2, UPP1, TYMP))
4. 5-FU is linked to 5-fluorouracil (5-FU) (catalysed by (ABCG2, ABCC4))
5. 5-FU => DHFU (catalysed by DPYD)
6. 5-FU => FUDR (catalysed by TYMP)
7. 5-FU => FUMP (catalysed by (UMPS, PPAT))
8. 5-FU => FUR (catalysed by (UPP1, UPP2))
9. 5-fluorouracil (5-FU) is linked to 5-FU (catalysed by SLC22A7)
10. DHFU => FUPA (catalysed by DPYS)
11. FUPA => FBAL (catalysed by UPB1)
12. FUDR => FdUMP (catalysed by TK1)
13. FdUMP is linked to FdUMP
14. FdUMP -| TYMS
15. FUMP => FUDP
16. FUDP => FdUDP (catalysed by (RRM1, RRM2))
17. FUDP => FUTP
18. FdUDP => FdUMP
19. FdUDP => FdUTP
20. FdUTP is linked to FdUTP
21. FdUTP -> DNA Incorporation (dashed line)
22. DNA Incorporation -> [Apoptosis]
23. FUTP is linked to FUTP
24. FUTP -> RNA Incorporation (dashed line)
25. RNA Incorporation -> [Apoptosis]
26. FUR => FUMP (catalysed by (UCK1, UCK2))
27. Tegafur => 5-hydroxytegafur (catalysed by CYP2A6)
28. 5-hydroxytegafur => 5-FU
29. Leucovorin stimulates TYMS
30. dUMP => dTMP (catalysed by TYMS)
31. [DNA Repair] -> DNA Incorporation
32. 5,10-Methylenetetrahydrofolate => Dihydrofolate
33. MIR29C -| TDG (PMID 18390668)
34. 5-FU is linked to 5-FU (catalysed by (ABCC5, ABCC3, ABCC4))
35. 5-FU is linked to 5-FU (catalysed by SLC29A1)

Also drawn, without a connecting line: TP53; ERCC2; XRCC3; SMUG1; MTHFR; GGH; DHFR; FPGS

Members (34): UPP1, TK1, SLC22A7, ABCC5, DHFR, CDA, TDG, ABCC3, UPP2, DPYD, MIR29C, FPGS, ABCC4, SMUG1, TYMS, TYMP, MTHFR, DPYS, RRM1, UMPS, UCK1, XRCC3, ERCC2, CES1, UCK2, GGH, CYP2A6, ABCG2, TP53, RRM2, SLC29A1, UPB1, PPAT, CES2

Compounds: 5-fluorouracil (5-FU), Capecitabine, FUR, 5-dFUR, dTMP, FUTP, FUPA, FdUTP, 5-hydroxytegafur, Tegafur, Leucovorin, dUMP, 5-FU, FUDP, FUMP, FBAL, 5,10-Methylenetetrahydrofolate, FdUDP, Dihydrofolate, FUDR, FdUMP, 5-dFCR, DHFU

Linked pathways: DNA Repair; Folate Cycle; Apoptosis
Diagram labels: Apical membrane; Liver cell; Reuptake; Basolateral membrane; Efflux Drug resistance; Cancer cell
Literature for components:
- Capecitabine: PMID 9849491
- 5-dFUR: PMID 11956089
- 5-hydroxytegafur: PMID 18172246
- SLC22A7: PMID 15901346
- DHFR: PMID 15814641
- Leucovorin: PMID 18035049
- SMUG1: PMID 17283124
- TYMS: PMID 15638735, 19402749, 16267625, 17716232, 18607850
- MTHFR: PMID 19144510
- [DNA Repair]: PMID 17549067, 18267032, 18357466
- [Folate Cycle]: PMID 19093176
- ABCG2: PMID 18820913, 18837291
- TP53: PMID 18498133
- SLC29A1: PMID 18992248, 17695509
- DHFU: PMID 14555507, 1272473, 18075467
References:
- Huang ZH et al. (2008) Prognostic role of p53 codon 72 polymorphism in gastric cancer patients treated with fluorouracil-based adjuvant chemotherapy. J Cancer Res Clin Oncol. PMID 18357466
- Boyer J et al. (2006) Pharmacogenomic identification of novel determinants of response to chemotherapy in colon cancer. Cancer Res. PMID 16510598
- Gmeiner WH (2005) Novel chemical strategies for thymidylate synthase inhibition. Curr Med Chem. PMID 15638735
- Yen-Revollo JL et al. (2008) Can inhibiting dihydropyrimidine dehydrogenase limit hand-foot syndrome caused by fluoropyrimidines? Clin Cancer Res. PMID 18172246
- Iacopetta B et al. (2008) Predicting clinical outcome of 5-fluorouracil-based chemotherapy for colon cancer patients: is the CpG island methylator phenotype the 5-fluorouracil-responsive subgroup? Int J Clin Oncol. PMID 19093176
- Wu X et al. (2006) Genetic variations in radiation and chemotherapy drug action pathways predict clinical outcomes in esophageal cancer. J Clin Oncol. PMID 16785472
- Nordgard SH et al. (2008) Pathway based analysis of SNPs with relevance to 5-FU therapy: relation to intratumoral mRNA expression and survival. Int J Cancer. PMID 18498133
- Cao D et al. (2002) Uridine phosphorylase (-/-) murine embryonic stem cells clarify the key role of this enzyme in the regulation of the pyrimidine salvage pathway and in the activation of fluoropyrimidines. Cancer Res. PMID 11956089
- Ruzzo A et al. (2008) Pharmacogenetic profiling in patients with advanced colorectal cancer treated with first-line FOLFIRI chemotherapy. Pharmacogenomics J. PMID 17549067
- Tsujie M et al. (2007) Human equilibrative nucleoside transporter 1, as a predictor of 5-fluorouracil resistance in human pancreatic cancer. Anticancer Res. PMID 17695509
- Kobayashi Y et al. (2005) Transport mechanism and substrate specificity of human organic anion transporter 2 (hOat2 [SLC22A7]). J Pharm Pharmacol. PMID 15901346
- Sakamoto E et al. (2008) Folylpolyglutamate synthase and gamma-glutamyl hydrolase regulate leucovorin-enhanced 5-fluorouracil anticancer activity. Biochem Biophys Res Commun. PMID 18035049
- Farrell JJ et al. (2009) Human equilibrative nucleoside transporter 1 levels predict response to gemcitabine in patients with pancreatic cancer. Gastroenterology. PMID 18992248
- Kidd EA et al. (2005) Variance in the expression of 5-Fluorouracil pathway genes in colorectal cancer. Clin Cancer Res. PMID 15814641
- Hagmann W et al. (2009) ATP-binding cassette C transporters in human pancreatic carcinoma cell lines. Upregulation in 5-fluorouracil-resistant cells. Pancreatology. PMID 19077464
- Kunz C et al. (2009) Base excision by thymine DNA glycosylase mediates DNA-directed cytotoxicity of 5-fluorouracil. PLoS Biol. PMID 19402749
- Diasio RB et al. (1989) Clinical pharmacology of 5-fluorouracil. Clin Pharmacokinet. PMID 2656050
- Miwa M et al. (1998) Design of a novel oral fluoropyrimidine carbamate, capecitabine, which generates 5-fluorouracil selectively in tumours by enzymes concentrated in human liver and cancer tissue. Eur J Cancer. PMID 9849491
- Sobrero AF et al. (1997) Fluorouracil in colorectal cancer--a tale of two drugs: implications for biochemical modulation. J Clin Oncol. PMID 8996164
- An Q et al. (2007) 5-Fluorouracil incorporated into DNA is excised by the Smug1 DNA glycosylase to reduce drug cytotoxicity. Cancer Res. PMID 17283124
- Wang W et al. (2004) Mechanistic and predictive profiling of 5-Fluorouracil resistance in human cancer cells. Cancer Res. PMID 15548681
- Thomas HR et al. (2007) Genetic regulation of dihydropyrimidinase and its possible implication in altered uracil catabolism. Pharmacogenet Genomics. PMID 18075467
- Humeniuk R et al. (2009) Decreased levels of UMP kinase as a mechanism of fluoropyrimidine resistance. Mol Cancer Ther. PMID 19383847
- Sengupta S et al. (2008) MicroRNA 29c is down-regulated in nasopharyngeal carcinomas, up-regulating mRNAs encoding extracellular matrix proteins. Proc Natl Acad Sci U S A. PMID 18390668
- Huang MY et al. (2008) ERCC2 2251A>C genetic polymorphism was highly correlated with early relapse in high-risk stage II and stage III colorectal cancer patients: a preliminary study. BMC Cancer. PMID 18267032
- Marsh S (2005) Thymidylate synthase pharmacogenetics. Invest New Drugs. PMID 16267625
- Yuan J et al. (2009) Role of BCRP as a biomarker for predicting resistance to 5-fluorouracil in breast cancer. Cancer Chemother Pharmacol. PMID 18820913
- Peters EJ et al. (2009) Association of thymidylate synthase variants with 5-fluorouracil cytotoxicity. Pharmacogenet Genomics. PMID 19339911
- Behera RK et al. (2009) Expression profiling of nucleotide metabolism-related genes in human breast cancer cells after treatment with 5-fluorouracil. Cancer Invest. PMID 19219653
- van Kuilenburg AB et al. (2003) Dihydropyrimidinase deficiency and severe 5-fluorouracil toxicity. Clin Cancer Res. PMID 14555507
- De Angelis PM et al. (2006) Cellular response to 5-fluorouracil (5-FU) in 5-FU-resistant colon cancer cell lines during treatment and recovery. Mol Cancer. PMID 16709241
- Karasawa H et al. (2009) Down-regulation of cIAP2 enhances 5-FU sensitivity through the apoptotic pathway in human colon cancer cells. Cancer Sci. PMID 19302291
- De Mattia E et al. (2009) C677T and A1298C MTHFR polymorphisms, a challenge for antifolate and fluoropyrimidine-based therapy personalisation. Eur J Cancer. PMID 19144510
- Gusella M et al. (2007) G>C SNP of thymidylate synthase with respect to colorectal cancer. Pharmacogenomics. PMID 17716232
- Longley DB et al. (1976) Incorporation of 3H-dibromodulcitol and 3H-dianhydrodulcitol into ascites tumor cells. Autoradiographic study. Neoplasma. PMID 1272473
- Jensen SA et al. (2008) Prognostic significance of numeric aberrations of genes for thymidylate synthase, thymidine phosphorylase and dihydrofolate reductase in colorectal cancer. Acta Oncol. PMID 18607850
- Yuan JH et al. (2008) Breast cancer resistance protein expression and 5-fluorouracil resistance. Biomed Environ Sci. PMID 18837291